hsa-miR-3974
Homo sapiens, miRTarBase

Content: experimentally tested microRNA to target interactions; genes are those of the organism named

Weak evidence from HITS-CLIP, PMID 19536157 (4):
- UNC13A (unc-13 homolog A)
- AIG1 (androgen induced 1)
- TMEM81 (transmembrane protein 81)
- TRDN (triadin)

Weak evidence from HITS-CLIP, PMID 23313552 (14):
FBXO45, ENPP1, RNF115, SRXN1, TTC21B, MTFMT, LRTOMT, ATG9A, SLCO3A1, OTUD3, PJVK, ZNF264, AGTRAP, ZNF652

Weak evidence from HITS-CLIP, PMID 23824327 (3):
CRCP, KANSL1, GGCX

Weak evidence from HITS-CLIP, PMID 24906430 (1):
NLRP11

Weak evidence from HITS-CLIP, PMID 27418678 (5):
ARL5C, STK4, RBM43, MAP2, NRIP3

Weak evidence from HITS-CLIP, PMID 28735896 (2):
- ABCF1 (ATP binding cassette subfamily F member 1)
- BORCS7 (BLOC-1 related complex subunit 7)

Weak evidence from PAR-CLIP, PMID 20371350 (4):
- AADACL3 (arylacetamide deacetylase like 3)
- COX6A1 (cytochrome c oxidase subunit 6A1)
- COX6A1P2 (COX6A1 pseudogene 2)
- SRSF11 (serine and arginine rich splicing factor 11)

Weak evidence from PAR-CLIP, PMID 21572407 (3):
- ZNF254 (zinc finger protein 254)
- MYLIP (myosin regulatory light chain interacting protein)
- ARHGEF26 (Rho guanine nucleotide exchange factor 26)

Weak evidence from PAR-CLIP, PMID 22012620 (1):
FRK

Weak evidence from PAR-CLIP, PMID 22100165 (2):
HUNK, NDUFV3

Weak evidence from PAR-CLIP, PMID 22291592 (1):
LDLRAD2

Weak evidence from PAR-CLIP, PMID 23446348 (2):
PHF19 TUBB4A

Weak evidence from PAR-CLIP, PMID 23592263 (7):
- LGALS3BP (galectin 3 binding protein)
- G3BP1 (G3BP stress granule assembly factor 1)
- CRY2 (cryptochrome circadian regulator 2)
- PRR14L (proline rich 14 like)
- BTRC (beta-transducin repeat containing E3 ubiquitin protein ligase)
- TMEM59 (transmembrane protein 59)
- UGGT1 (UDP-glucose glycoprotein glucosyltransferase 1)

Weak evidence from PAR-CLIP, PMID 23708386 (2):
KRTAP4-9, SLC35D4

Weak evidence from PAR-CLIP, PMID 24398324 (1):
- CCDC71L (coiled-coil domain containing 71 like)

Weak evidence from PAR-CLIP, PMID 26701625 (6):
- ASB16 (ankyrin repeat and SOCS box containing 16)
- EIF1AD (eukaryotic translation initiation factor 1A domain containing)
- GEM (GTP binding protein overexpressed in skeletal muscle)
- MKNK2 (MAPK interacting serine/threonine kinase 2)
- RHOC (ras homolog family member C)
- TBC1D20 (TBC1 domain family member 20)

Weak evidence from PAR-CLIP, PMID 27292025 (11):
ATP5F1A, GINM1, NANOG, NXPH3, PPFIBP1, TPGS1, TXNDC16, YES1, ZNF324B, ZNF713, ZNF878
